Organism: Homo sapiens

Regulation collected from pathway and interaction resources:
1. POU5F1 (POU domain, class 5, transcription factor 1) induces transcription of [this gene product] [ENCODE, TransmiR; PMID 18710938, 18725401, 21151097, 22847005]
2. SOX2 (Transcription factor SOX-2) induces transcription of [this gene product] [TransmiR; PMID 18710938, 18725401, 22847005]
3. NANOG (Homeobox protein NANOG) induces transcription of [this gene product] [TransmiR; PMID 22847005, 24040406]
4. CCN2 (CCN family member 2) induces transcription of [this gene product] [TransmiR; PMID 22976296]
5. CREB1 (Cyclic AMP-responsive element-binding protein 1) induces transcription of [this gene product] [TransmiR; PMID 26472185]
6. EPAS1 (Endothelial PAS domain-containing protein 1) induces transcription of [this gene product] [TransmiR; PMID 21712410]
7. HIF1A (Hypoxia-inducible factor 1-alpha) induces transcription of [this gene product] [TransmiR; PMID 21712410]
8. JMJD1C (Jumonji domain-containing protein 1C) induces transcription of [this gene product] [TransmiR; PMID 24318875]
9. PTEN (Phosphatidylinositol 3,4,5-trisphosphate 3-phosphatase and dual-specificity protein phosphatase PTEN) induces transcription of [this gene product] [TransmiR; PMID 20388916]
10. SMAD1 (SMAD family member 1) represses transcription of [this gene product] [TransmiR; PMID 22988237]
11. SMAD4 (SMAD family member 4) represses transcription of [this gene product] [TransmiR; PMID 22988237]
12. ZFP42 (Zinc finger protein 42 homolog) induces transcription of [this gene product] [TransmiR; PMID 18725401]

Target: hsa-miR-302a-3p
Identifier: MIMAT0000684